# TLE3 (TLE family member 3, transcriptional corepressor)

Organism: Homo sapiens
Source: OmniPath curated transcription factor targets

Targets, with the resources that list them (1):
- RUNX1 (RUNX family transcription factor 1): CollecTRI, TRRUST; PMID 19403666
